Curated chemical-gene interactions, Comparative Toxicogenomics Database
Organism: Homo sapiens

The compound results in decreased expression of protein:
- CDH2, SNAI1, TAFAZZIN, VIM, YAP1 (PMID 39084502)

The compound results in increased expression of protein:
- ATF4 (PMID 19664635)
- CDH1 (PMID 39084502)
- CDX2 (PMID 38663798)

The compound results in decreased phosphorylation of protein:
- JAK2, STAT3 (PMID 38663798)

The compound results in increased phosphorylation of protein:
- EIF2A (PMID 19664635)

The compound results in increased expression of mRNA:
- LATS1 (PMID 39084502)

The compound results in increased activity of protein:
- NR1I3 (PMID 30247703)

The compound results in decreased expression of mRNA:
- TAFAZZIN (PMID 39084502)

Interactions in context:
- ABCC1 gene SNP affects the susceptibility to the compound (PMID 25622337)
- the compound binds to and results in decreased activity of AR protein (PMID 25752796)
- the compound promotes the reaction [EIF2A protein results in increased expression of ATF4 protein] (PMID 19664635)
- DOCK8 gene SNP affects the susceptibility to the compound (PMID 25622337)
- IFNA2 protein promotes the reaction [the compound results in increased phosphorylation of EIF2A protein] (PMID 19664635)
- the compound promotes the reaction [EIF2AK2 protein results in increased phosphorylation of EIF2A protein] (PMID 19664635)
- IFNA2 protein promotes the reaction [the compound promotes the reaction [EIF2AK2 protein results in increased phosphorylation of and results in increased activity of EIF2AK2 protein]] (PMID 19664635)
- the compound promotes the reaction [EIF2AK2 protein results in increased phosphorylation of and results in increased activity of EIF2AK2 protein] (PMID 19664635)
- the compound inhibits the reaction [IL6 protein results in decreased expression of TJP1 protein] (PMID 38663798)
- SLIT3 gene SNP affects the susceptibility to the compound (PMID 25622337)
- SUSD6 gene SNP affects the susceptibility to the compound (PMID 25622337)
- the compound inhibits the reaction [Lipopolysaccharides results in decreased expression of TJP1 protein] (PMID 38663798)

Effects on cell and tissue processes:
- the compound results in decreased cell chemotaxis, in Ovary, Cell Line, Tumor (PMID 39084502)
- the compound results in decreased cell population proliferation, in Ovary, Cell Line, Tumor (PMID 39084502)
- the compound results in decreased cellular metabolic process, in Ovary, Cell Line, Tumor (PMID 39084502)
- the compound results in increased positive regulation of alkaline phosphatase activity, in Caco-2 Cells (PMID 38663798)
- the compound affects regulation of cell growth, in Ovary, Cell Line, Tumor (PMID 39084502)
- the compound affects tight junction assembly, in Caco-2 Cells (PMID 38663798)
- the compound results in decreased wound healing, spreading of cells, in Ovary, Cell Line, Tumor (PMID 39084502)

Compound: nitazoxanide (MeSH C041747)
